SynGO synapse annotation of Elavl2
GO-CAM causal activity model. Organism: Rattus norvegicus.
Rationale: Knockdown of Elavl2 increased the density of presynaptic boutons along granule neuron parallel fibers in the cerebellum in vivo. Experimental description: P4 Sprague-Dawley rat pups
Gene products: Elavl2

Annotated activities:
1. activity of Elavl2 [PMID 24991957]
   part of: regulation of synapse assembly (occurs in cerebellar granule cell to Purkinje cell synapse) [PMID 24991957]